Organism: Danio rerio (Zebrafish) (Brachydanio rerio)

Member: 17-beta-hydroxysteroid dehydrogenase type 3, gene hsd17b3, UniProt Q6QA32, EC 1.1.1.64
  a 17-oxo steroid + NADPH + H(+) => a 17beta-hydroxy steroid + NADP(+) [RHEA:69284] PMID:16216911, PMID:27927697
  androst-4-ene-3,17-dione + NADPH + H(+) => testosterone + NADP(+) [RHEA:14981] PMID:16216911, PMID:27927697
  3beta-hydroxyandrost-5-en-17-one + NADPH + H(+) => androst-5-en-3beta,17beta-diol + NADP(+) [RHEA:46628] PMID:16216911
  3beta-hydroxy-5alpha-androstan-17-one + NADPH + H(+) => 5alpha-androstane-3beta,17beta-diol + NADP(+) [RHEA:53480] PMID:16216911
  androst-4-ene-3,11,17-trione + NADPH + H(+) => 17beta-hydroxyandrost-4-ene-3,11-dione + NADP(+) [RHEA:53484] PMID:16216911, PMID:27927697
  11beta-hydroxyandrost-4-ene-3,17-dione + NADPH + H(+) => 11beta,17beta-dihydroxyandrost-4-ene-3-one + NADP(+) [RHEA:53488] PMID:16216911
  Location: Endoplasmic reticulum. Membrane; Single-pass membrane protein
  Evidence for the pathway: curator inference

Pathway: testosterone biosynthesis (hormone biosynthesis) in Danio rerio (Zebrafish) (Brachydanio rerio).
